Progesterone functions via intrinsic (mitochondria-centered) and extrinsic (cell membrane-mediated) pathway of apoptosis
Protective Effect of Progesterone during Pregnancy against Ovarian Cancer. Kyung Hee Han, et al. J Cancer Prev. 2013 Jun;18(2):113-122. PMC4189458, F2

Progesterone functions via intrinsic (mitochondria-centered) and extrinsic (cell membrane-mediated) pathway of apoptosis. P53 is the main molecule regulating progesterone-related apoptosis.

Text mining of the figure suggests these Homo sapiens genes: FAS, FADD, BID, DIABLO
